MNXR170525: vanadium-dependent nitrogenase

Reaction: 12 oxidized [2Fe-2S]-[ferredoxin] + 3 H2 + 40 ADP + 2 NH4(+) + 40 phosphate = 12 reduced [2Fe-2S]-[ferredoxin] + 40 ATP + N2 + 40 H2O
Not balanced or not checked.
Compounds:
- oxidized [2Fe-2S]-[ferredoxin] (MNXM1089881; rheaG:10000)
- H2 (MNXM1108018; chebi:18276), H2, charge 0, SMILES [H][H]
- ADP (MNXM40333; chebi:456216), C10H12N5O10P2, charge -3, SMILES NC1=NC=NC2=C1N=CN2[C@@H]1O[C@H](COP(=O)([O-])OP(=O)([O-])[O-])[C@@H](O)[C@H]1O
- NH4(+) (MNXM729302; chebi:28938), H4N, charge 1, SMILES [H][N+]([H])([H])[H]
- phosphate (MNXM9; chebi:43474), HO4P, charge -2, SMILES [H]OP(=O)([O-])[O-]
- reduced [2Fe-2S]-[ferredoxin] (MNXM1089882; rheaG:10001)
- ATP (MNXM3; chebi:30616), C10H12N5O13P3, charge -4, SMILES NC1=NC=NC2=C1N=CN2[C@@H]1O[C@H](COP(=O)([O-])OP(=O)([O-])OP(=O)([O-])[O-])[C@@H](O)[C@H]1O
- N2 (MNXM51036; chebi:17997), N2, charge 0, SMILES N#N
- H2O (WATER; mnx:WATER), H2O, charge 0, SMILES [H]O[H]
EC numbers: 1.18.6.2 (vanadium-dependent nitrogenase)

The same reaction in each source database:
- Rhea 55540: N2 + 12 reduced [2Fe-2S]-[ferredoxin] + 40 ATP + 40 H2O = 3 H2 + 12 oxidized [2Fe-2S]-[ferredoxin] + 2 NH4(+) + 40 ADP + 40 phosphate + 26 H(+)
